D-ribose degradation in Chloroflexus aggregans (strain MD-66 / DSM 9485)

Class: Carbohydrate metabolism

Sub-pathway: D-ribose 5-phosphate from beta-D-ribopyranose
Step 1 of 2: D-ribose pyranase, gene rbsD (Cagg_2908), UniProt B8G635, EC 5.4.99.62
  beta-D-ribopyranose = beta-D-ribofuranose [RHEA:25432]
  Location: Cytoplasm
  Evidence for the pathway: by sequence model
